Slc46a2 (MGI:MGI:1353616)
Organism: Mus musculus
Type: Gene Ontology causal activity model

Annotated activities:
- Slc46a2 acts causally upstream of or within T cell homeostasis [genetic interaction: PMID 18684012]
- Slc46a2 acts causally upstream of or within thymus development [genetic interaction: PMID 18684012]
- Slc46a2 acts causally upstream of or within regulation of T cell differentiation [genetic interaction: PMID 18684012]
- Slc46a2 acts causally upstream of or within negative regulation of T cell apoptotic process [genetic interaction: PMID 18684012]
Other statements:
- Slc46a2 (located in cell surface) [direct assay: PMID 10706709]